# 1,2,3,4,7,8-Hexachlorodibenzofuran
KEGG compound C18107
Also called: 1,2,3,4,7,8-HxCDF; PCDF 118

Properties
  Formula: C12H2Cl6O
  Exact mass: 371.8237
  Mol weight: 374.85

Pathways
  Dioxin degradation (map00621)

Classification
  Endocrine disrupting compounds > Dioxins and dioxin-like compounds > PCDFs

Cross-references
  CAS: 70648-26-9
  PubChem: 96024324
  ChEBI: 81509
  J-GLOBAL: J364.338G
